Imidazoles
Bos taurus, Comparative Toxicogenomics Database, MeSH D007093

Interactions in context:
- Imidazoles analog binds to and affects the activity of ESR1 protein (PMID 17352461)
